MNXR140690: reaction in the MetaNetX namespace

Reaction: 2-hydroxycyclohepta-1,4,6-triene-1-carboxyl-CoA (MNXM148626) + H2O (WATER) = 3-oxo-5,6-dehydrosuberyl-CoA semialdehyde (MNXM733565)
Mass and charge balanced.
Compounds:
- 2-hydroxycyclohepta-1,4,6-triene-1-carboxyl-CoA (MNXM148626; metacycM:CPD0-2558), C29H38N7O18P3S, charge -4, SMILES CC(C)(COP(=O)([O-])OP(=O)([O-])OC[C@H]1O[C@@H](N2C=NC3=C2N=CN=C3N)[C@H](O)[C@@H]1OP(=O)([O-])[O-])[C@@H](O)C(=O)NCCC(=O)NCCSC(=O)C1=C(O)CC=CC=C1
- H2O (WATER; mnx:WATER), H2O, charge 0, SMILES [H]O[H]
- 3-oxo-5,6-dehydrosuberyl-CoA semialdehyde (MNXM733565; chebi:63257), C29H40N7O19P3S, charge -4, SMILES CC(C)(COP(=O)([O-])OP(=O)([O-])OC[C@H]1O[C@@H](N2C=NC3=C2N=CN=C3N)[C@H](O)[C@@H]1OP(=O)([O-])[O-])[C@@H](O)C(=O)NCCC(=O)NCCSC(=O)CC(=O)CC=CCC=O

The same reaction in each source database:
- MetaCyc RXN-17752: 3-oxo-5,6-didehydrosuberyl-CoA semialdehyde => 2-hydroxycyclohepta-1,4,6-triene-1-carboxyl-CoA + H2O
- ModelSEED rxn42803: 3-Oxo-5,6-dehydrosuberyl-CoA semialdehyde = H2O + 2-hydroxycyclohepta-1,4,6-triene-1-carboxyl-CoA
